N-acetylphosphatidylethanolamine-hydrolyzing phospholipase D
Rhea reaction RHEA:33159

Enzyme classification: EC 3.1.4.54, N-acetylphosphatidylethanolamine-hydrolyzing phospholipase D
Equation: an N-acyl-1,2-diacyl-sn-glycero-3-phosphoethanolamine + H2O = an N-acylethanolamine + a 1,2-diacyl-sn-glycero-3-phosphate + H(+)
Left side:
- an N-acyl-1,2-diacyl-sn-glycero-3-phosphoethanolamine [N-acylphosphatidylethanolamine(1−)]: CHEBI:62537; formula C8H10NO9PR3, charge -1; SMILES *C(=O)NCCOP(=O)([O-])OC[C@@H](COC([1*])=O)OC([2*])=O
- H2O [water]: CHEBI:15377; formula H2O, charge 0; SMILES O
Right side:
- an N-acylethanolamine [N-acylethanolamine]: CHEBI:52640; formula C3H6NO2R, charge 0; SMILES *C(=O)NCCO
- a 1,2-diacyl-sn-glycero-3-phosphate [1,2-diacyl-sn-glycerol 3-phosphate(2−)]: CHEBI:58608; formula C5H5O8PR2, charge -2; SMILES [1*]C(=O)OC[C@H](COP(=O)([O-])[O-])OC([2*])=O
- H(+) [hydron]: CHEBI:15378; formula H, charge 1; SMILES [H+]
Reaction SMILES (left to right): *C(=O)NCCOP(=O)([O-])OC[C@@H](COC([1*])=O)OC([2*])=O.[H]O[H]>>*C(=O)NCCO.[1*]C(=O)OC[C@H](COP(=O)([O-])[O-])OC([2*])=O.[H+]
Status: approved, chemically balanced.
Gene Ontology function: GO:0070290 N-acylphosphatidylethanolamine-specific phospholipase D activity
Cross-references: MetaCyc RXN-12116
General form of 10 reaction(s):
- N,1,2-tri-(9Z-octadecenoyl)-sn-glycero-3-phosphoethanolamine + H2O = N-(9Z-octadecenoyl) ethanolamine + 1,2-di-(9Z-octadecenoyl)-sn-glycero-3-phosphate + H(+) (RHEA:45532)
- N-octadecanoyl-1,2-di-(9Z-octadecenoyl)-sn-glycero-3-phosphoethanolamine + H2O = N-octadecanoyl ethanolamine + 1,2-di-(9Z-octadecenoyl)-sn-glycero-3-phosphate + H(+) (RHEA:45536)
- N-tetradecanoyl-1,2-di-(9Z-octadecenoyl)-sn-glycero-3-phosphoethanolamine + H2O = N-tetradecanoylethanolamine + 1,2-di-(9Z-octadecenoyl)-sn-glycero-3-phosphate + H(+) (RHEA:45552)
- N-dodecanoyl-1,2-di-(9Z-octadecenoyl)-sn-glycero-3-phosphoethanolamine + H2O = N-dodecanoylethanolamine + 1,2-di-(9Z-octadecenoyl)-sn-glycero-3-phosphate + H(+) (RHEA:45556)
- N-decanoyl-1-hexadecanoyl-2-(9Z,12Z-octadecadienoyl)-sn-glycero-3-phosphoethanolamine + H2O = N-decanoyl ethanolamine + 1-hexadecanoyl-2-(9Z,12Z-octadecadienoyl)-sn-glycero-3-phosphate + H(+) (RHEA:45608)
- N-octanoyl-1-hexadecanoyl-2-(9Z,12Z-octadecadienoyl)-sn-glycero-3-phosphoethanolamine + H2O = N-octanoyl ethanolamine + 1-hexadecanoyl-2-(9Z,12Z-octadecadienoyl)-sn-glycero-3-phosphate + H(+) (RHEA:45612)
- N-hexanoyl-1-hexadecanoyl-2-(9Z,12Z-octadecadienoyl)-sn-glycero-3-phosphoethanolamine + H2O = N-hexanoyl ethanolamine + 1-hexadecanoyl-2-(9Z,12Z-octadecadienoyl)-sn-glycero-3-phosphate + H(+) (RHEA:45616)
- N-butanoyl-1-hexadecanoyl-2-(9Z,12Z-octadecadienoyl)-sn-glycero-3-phosphoethanolamine + H2O = N-butanoyl ethanolamine + 1-hexadecanoyl-2-(9Z,12Z-octadecadienoyl)-sn-glycero-3-phosphate + H(+) (RHEA:45620)
- N-hexadecanoyl-1,2-diacyl-sn-glycero-3-phosphoethanolamine + H2O = N-hexadecanoylethanolamine + a 1,2-diacyl-sn-glycero-3-phosphate + H(+) (RHEA:56544)
- N-(5Z,8Z,11Z,14Z-eicosatetraenoyl)-1,2-diacyl-sn-glycero-3-phosphoethanolamine + H2O = N-(5Z,8Z,11Z,14Z-eicosatetraenoyl)-ethanolamine + a 1,2-diacyl-sn-glycero-3-phosphate + H(+) (RHEA:56548)

Enzymes curated in Swiss-Prot (8 proteins, 7 organisms):
- Caenorhabditis elegans: nape-1, N-acyl-phosphatidylethanolamine-hydrolyzing phospholipase D 1 (Q965X7; physiological direction left-to-right; experimental; PMID:25423491); nape-2, N-acyl-phosphatidylethanolamine-hydrolyzing phospholipase D 2 (Q965X9; physiological direction left-to-right; experimental; PMID:25423491)
- Homo sapiens (Human): NAPEPLD, N-acyl-phosphatidylethanolamine-hydrolyzing phospholipase D (Q6IQ20; physiological direction left-to-right; experimental; PMID:14634025, PMID:16527816, PMID:25684574, PMID:27571266)
- Mus musculus (Mouse): Napepld, N-acyl-phosphatidylethanolamine-hydrolyzing phospholipase D (Q8BH82; physiological direction left-to-right; experimental; PMID:14634025, PMID:15760304)
- Rattus norvegicus (Rat): Napepld, N-acyl-phosphatidylethanolamine-hydrolyzing phospholipase D (Q769K2; physiological direction left-to-right; experimental; PMID:16527816)
- Bos taurus (Bovine): NAPEPLD, N-acyl-phosphatidylethanolamine-hydrolyzing phospholipase D (Q58CN9; by similarity)
- Pongo abelii (Sumatran orangutan) (Pongo pygmaeus abelii): NAPEPLD, N-acyl-phosphatidylethanolamine-hydrolyzing phospholipase D (Q5RCU3; by similarity)
- Saccharomyces cerevisiae (strain ATCC 204508 / S288c) (Baker's yeast): FMP30, N-acyl-phosphatidylethanolamine-hydrolyzing phospholipase D, mitochondrial (Q02883)

Literature: PMID:14634025, PMID:15760304, PMID:27571266, PMID:25684574, PMID:16527816, PMID:15878693
